Source: MiMeDB, the Microbial Metabolites Database

Reactions (main precursor => main product)
N2-succinyl-L-arginine => N2-Succinyl-L-ornithine; enzyme: N-succinylarginine dihydrolase; found in 1 microbe, among them Escherichia coli; source PathBank
4-(Glutamylamino) butanoate => gamma-Aminobutyric acid; enzyme: Gamma-glutamyl-gamma-aminobutyrate hydrolase PuuD; found in 1 microbe, among them Escherichia coli; source PathBank
Allantoic acid => S-ureidoglycine; enzyme: Allantoate amidohydrolase; found in 1 microbe, among them Escherichia coli; source PathBank
S-ureidoglycine => (S)-Ureidoglycolic acid; enzyme: (S)-ureidoglycine aminohydrolase; found in 1 microbe, among them Escherichia coli; source PathBank
NMN => Nicotinamide ribotide; enzyme: Nicotinamide-nucleotide amidohydrolase PncC; found in 1 microbe, among them Escherichia coli; source PathBank
UDP-2-N,3-O-bis[(3R)-3-hydroxytetradecanoyl]-α-D-glucosamine => Uridine 5'-monophosphate; enzyme: UDP-2,3-diacylglucosamine hydrolase; found in 1 microbe, among them Escherichia coli; source PathBank
Guanosine triphosphate => Formic acid; enzyme: GTP cyclohydrolase 1; found in 1 microbe, among them Escherichia coli; source PathBank
Deoxyuridine triphosphate => dUMP; enzyme: Deoxyuridine 5'-triphosphate nucleotidohydrolase; found in 1 microbe, among them Escherichia coli; source PathBank
2-Hydroxy-6-ketononatrienedioate => Fumaric acid; enzyme: 2-hydroxy-6-oxononadienedioate/2-hydroxy-6-oxononatrienedioate hydrolase; found in 1 microbe, among them Escherichia coli; source PathBank
1,4-Dihydroxy-2-naphthoyl-CoA => 1,4-Dihydroxy-2-naphthoyl-CoA; enzyme: 1,4-dihydroxy-2-naphthoyl-CoA hydrolase; found in 1 microbe, among them Escherichia coli; source PathBank
2-Hydroxy-6-ketononadienedicarboxylate => Succinic acid; enzyme: 2-hydroxy-6-oxononadienedioate/2-hydroxy-6-oxononatrienedioate hydrolase; found in 1 microbe, among them Escherichia coli; source PathBank
2-Hydroxydeoxyadenosine 5'-triphosphate => 2-hydroxy-dAMP; enzyme: CTP pyrophosphohydrolase; found in 1 microbe, among them Escherichia coli; source PathBank
Peroxyaminoacrylate => Carbamic acid; enzyme: Ureidoacrylate amidohydrolase RutB; found in 1 microbe, among them Escherichia coli; source PathBank
2-Aminoacrylic acid => Malonic semialdehyde; enzyme: Putative aminoacrylate hydrolase RutD; found in 1 microbe, among them Escherichia coli; source PathBank
L-Glutamic acid => gamma-Glutamyl-beta-cyanoalanine; enzyme: Glutathione hydrolase proenzyme; found in 1 microbe, among them Escherichia coli; source PathBank
g-Glutamyl-g-aminobutyric acid => gamma-Aminobutyric acid; enzyme: Gamma-glutamyl-gamma-aminobutyrate hydrolase PuuD; found in 1 microbe, among them Escherichia coli; source PathBank
2-O-(6-Phospho-alpha-D-mannosyl)-D-glycerate => Glyceric acid; enzyme: Mannosylglycerate hydrolase; found in 1 microbe, among them Escherichia coli; source PathBank
alpha,alpha-Trehalose 6-phosphate => beta-D-Glucose 6-phosphate; enzyme: Trehalose-6-phosphate hydrolase; found in 1 microbe, among them Escherichia coli; source PathBank
S-Lactoylglutathione => L-Lactic acid; enzyme: Hydroxyacylglutathione hydrolase GloB; found in 1 microbe, among them Escherichia coli; source PathBank
L-Cysteine => Cysteinylglycine; enzyme: Glutathione hydrolase proenzyme; found in 1 microbe; source PathBank
Stearoyl-CoA => Stearic acid; enzyme: Peroxisomal acyl-coenzyme A thioester hydrolase 1; found in 1 microbe, among them Saccharomyces cerevisiae; source PathBank
Glycerol 3-phosphate => Glycerol; enzyme: Glycerol-1-phosphate phosphohydrolase 2; found in 1 microbe, among them Saccharomyces cerevisiae; source PathBank
Guanosine triphosphate => Formic acid; enzyme: GTP cyclohydrolase 1; found in 1 microbe; source PathBank
Guanosine triphosphate => Formic acid; enzyme: GTP cyclohydrolase-2; found in 1 microbe; source PathBank
S-Lactoylglutathione => D-Lactic acid; enzyme: Hydroxyacylglutathione hydrolase, cytoplasmic isozyme; found in 1 microbe; source PathBank
Water => Acetic acid; enzyme: Acetyl-CoA hydrolase; found in 1 microbe, among them Saccharomyces cerevisiae; source PathBank
(S)-Hydroxyhexanoyl-CoA => (2E)-hexenoyl-CoA; enzyme: 3-hydroxyisobutyryl-CoA hydrolase, mitochondrial; found in 1 microbe; source PathBank
3-Hydroxybutyryl-CoA => Crotonoyl-CoA; enzyme: 3-hydroxyisobutyryl-CoA hydrolase, mitochondrial; found in 1 microbe; source PathBank
(S)-3-hydroxylauroyl-CoA => (2E)-Tetradecenoyl-CoA; enzyme: 3-hydroxyisobutyryl-CoA hydrolase, mitochondrial; found in 1 microbe; source PathBank
Cytidine monophosphate => Acetic acid; enzyme: ‚á• platelet-activating factor acetylhydrolase IB subunit alpha; found in 1 microbe, among them Saccharomyces cerevisiae; source PathBank
PA(16:0/16:0) => DG(16:0/16:0/0:0); enzyme: Phosphatidic acid phosphohydrolase 1; found in 1 microbe; source PathBank
Water => Phosphate; enzyme: Phosphatidic acid phosphohydrolase 1; found in 1 microbe; source PathBank
5,6alpha-Epoxy-5alpha-cholestan-3beta-ol => 5alpha-cholestane-3beta,5,6beta-triol; enzyme: Epoxide hydrolase EphG; found in 1 microbe, among them Mycobacterium tuberculosis; source RHEA
5,6beta-Epoxy-5beta-cholestan-3beta-ol => 5alpha-cholestane-3beta,5,6beta-triol; enzyme: Epoxide hydrolase EphG; found in 1 microbe, among them Mycobacterium tuberculosis; source RHEA
Isomaltose => D-Glucose; enzyme: Isomaltose glucohydrolase; found in 1 microbe, among them Kribbella flavida; source RHEA
aculene D => Aculene B; enzyme: Thiohydrolase aneE; found in 1 microbe, among them Aspergillus aculeatus; source RHEA
Aculene C => Aculene A; enzyme: Thiohydrolase aneE; found in 1 microbe, among them Aspergillus aculeatus; source RHEA
dATP => Deoxyadenosine; enzyme: dATP triphosphohydrolase; found in 4 microbes, among them Acinetobacter phage SH-Ab 15497, Salmonella phage PMBT28, Cyanophage S-2L, Enhodamvirus VC8; source RHEA
Water => Deoxyadenosine; enzyme: dATP triphosphohydrolase; found in 4 microbes, among them Acinetobacter phage SH-Ab 15497, Salmonella phage PMBT28, Cyanophage S-2L, Enhodamvirus VC8; source RHEA
N-carbamoyl-L-aspartate => L-Aspartic acid; enzyme: N-carbamoyl-L-amino acid hydrolase; found in 5 microbes, among them Geobacillus stearothermophilus, Sinorhizobium meliloti; source RHEA

Reaction type: Hydrolysis of bond